Text mining of the figure suggests these Homo sapiens genes: SOCS3, IDO2, IDO1, ARNT, FOXO1, APC, SLN

Caption: A paradigm for testing the multiple independent mechanisms that reinforce IDO1-mediated immunosuppression in malignant glioma. 1 The high expression of IDO1 leads to a commensurately high rate of tryptophan conversion and depletion. This induces cell cycle arrest and/or anergy in the effector (anti-glioma) T cell compartment via the eIF2α kinase GCN2-dependent pathway []. Simultaneously, the same mechanism activates Treg to become fully functional/mature in association with CTLA4:CD80/CD86 co-inhibition []. Although both microglia and macrophages can express IDO1, their contribution to this mechanism has yet to be established. 2 A complementary pathway mediated by IDO1 produces kynurenine that interacts with the aryl hydrocarbon receptor (AhR) leading to the expansion of glioma-resident Treg. Recent work has highlighted multiple interactions between the Ahr:Kyn. complex that may be required for Treg responsiveness. AhR interacts with the aryl hydrocarbon receptor nuclear translocator (ARNT) to mediate specific transcriptional programming [] that may provide synergistic or independent impact to another recently identified heterodimeric partner, FOXO1 []. 3 The final known pathway that IDO1 utilizes to reinforce immunosuppression is via the two intrinsic immunoreceptor tyrosine-based inhibitory motifs (ITIMs) []. Phosphorylation of ITIMs in IDO1 triggers a non-canonical NF-κB pathway, leading to phosphorylation of IKKα and nuclear translocation of the NF-κB subunits, p52 and RelB; reinforcing immunotolerance and TGF-β production. While it is still unclear whether all three of these mechanisms are actively involved in glioma, current studies in our laboratory aim to determine the various contributions
Paper: The role of IDO in brain tumor immunotherapy. Lijie Zhai, et al. J Neurooncol. ;123(3):395-403. PMC4641522, Fig. 4
Pathway figure: Paradigm for testing the multiple independent mechanisms that reinforce IDO1-mediated immunosuppression in malignant glioma
